Causal activity model. Organism: Mus musculus.

1. activity of Fbxo21 [mutant phenotype: PMID 35987460]
   occurs in: hematopoietic stem cell [PMID 35987460]
   is causally upstream of or within apoptotic process [mutant phenotype: PMID 35987460]
2. activity of Fbxo21 [mutant phenotype: PMID 35987460]
   is causally upstream of or within ERK1 and ERK2 cascade [mutant phenotype: PMID 35987460]
3. activity of Fbxo21 [direct assay: PMID 35987460]
   occurs in: hematopoietic stem cell [PMID 35987460]
4. activity of Fbxo21 [direct assay: PMID 35987460]
   occurs in: hematopoietic multipotent progenitor cell [PMID 35987460]
5. activity of Fbxo21 [mutant phenotype: PMID 35987460]
   is causally upstream of or within hematopoietic stem cell homeostasis [mutant phenotype: PMID 35987460]
6. activity of Fbxo21 [mutant phenotype: PMID 35987460]
   is causally upstream of or within hematopoietic stem cell differentiation [mutant phenotype: PMID 35987460]
7. activity of Fbxo21 [mutant phenotype: PMID 35987460]
   is causally upstream of or within cytokine-mediated signaling pathway [mutant phenotype: PMID 35987460]
8. activity of Fbxo21 [mutant phenotype: PMID 35987460]
   is causally upstream of or within response to 5-fluorouracil [mutant phenotype: PMID 35987460]

Gene products: Fbxo21

Model: Fbxo21 mouse PMID:35987460